Compound: Tetracenomycin D1
KEGG compound C12376

Properties:
Formula: C19H12O6
Exact mass: 336.0634
Mol weight: 336.29

Reactions:
Tetracenomycin D3 <=> Tetracenomycin D1 (R06710)

Pathways:
Biosynthesis of type II polyketide products (map01057)

Classification:
Lipids > PK  Polyketides > PK13 Aromatic polyketides > PK1312 Other aromatic polyketides

Cross-references:
PubChem: 582766
NIKKAJI: J133.855B
